Type: protein
Organism: Homo sapiens

Curated causal relations that act on it:
1. DAMPS (stimulus) up-regulates the activity of [this protein] (indirect).
  Evidence (PMID 16037825): Among these sensors, members of the evolutionary conserved NLRs, together with AIM2 and [this protein], can assemble into a multimeric protein complex that is called the inflammasome (see poster).  An inflammasome assembles in response to a diverse range of pathogen-associated or danger-associated molecular patterns (PAMPs or DAMPs). The inflammasome platform leads to activation of caspase-1 through proximity-induced self-cleavage
2. PAMPs (stimulus) up-regulates the activity of [this protein] (indirect).
  Evidence (PMID 16037825): Among these sensors, members of the evolutionary conserved NLRs, together with AIM2 and [this protein], can assemble into a multimeric protein complex that is called the inflammasome (see poster).  An inflammasome assembles in response to a diverse range of pathogen-associated or danger-associated molecular patterns (PAMPs or DAMPs). The inflammasome platform leads to activation of caspase-1 through proximity-induced self-cleavage
3. PKN1 (Serine/threonine-protein kinase N1) down-regulates the activity of [this protein] by phosphorylation at Ser208 (VRLRRNAsSAGRLQG), Ser242 (SGKMRPRsLEVTIST).
  Evidence (PMID 27270401; Mus musculus, bone marrow-derived macrophage; no): PKNs bind to human [this protein] and phosphorylate S208 and S242. [this protein] forms an inflammasome when mutant or in response to bacterial modification of the GTPase RhoA. We found that RhoA activated the serine-threonine kinases PKN1 and PKN2 that bind and phosphorylate [this protein]. Phosphorylated [this protein] bound to 14-3-3 proteins, regulatory proteins that in turn blocked the [this protein] inflammasome.
4. PKN2 (Serine/threonine-protein kinase N2) down-regulates the activity of [this protein] by phosphorylation at Ser242 (SGKMRPRsLEVTIST), Ser208 (VRLRRNAsSAGRLQG).
  Evidence (PMID 27270401; Mus musculus, bone marrow-derived macrophage; no): PKNs bind to human [this protein] and phosphorylate S208 and S242. [this protein] forms an inflammasome when mutant or in response to bacterial modification of the GTPase RhoA. We found that RhoA activated the serine-threonine kinases PKN1 and PKN2 that bind and phosphorylate [this protein]. Phosphorylated [this protein] bound to 14-3-3 proteins, regulatory proteins that in turn blocked the [this protein] inflammasome.

Regulated entity: MEFV
Identifier: O15553
Protein name: Pyrin